MNXR162426: Pyrimidine nucleoside phosphorylase pyrimidine nucleoside

Reaction: pyrimidine + alpha-D-ribose 1-phosphate = Pyrimidine nucleoside + phosphate
Not balanced or not checked.
Compounds:
- pyrimidine (MNXM1094080; chebi:16898), C4H4N2, charge 0, SMILES C1=CN=CN=C1
- alpha-D-ribose 1-phosphate (MNXM1103205; chebi:57720), C5H9O8P, charge -2, SMILES O=P([O-])([O-])O[C@H]1O[C@H](CO)[C@@H](O)[C@H]1O
- Pyrimidine nucleoside (MNXM1094081; biggM:pyrin)
- phosphate (MNXM9; chebi:43474), HO4P, charge -2, SMILES [H]OP(=O)([O-])[O-]

The same reaction in each source database:
- BiGG PYNP4 (Pyrimidine nucleoside phosphorylase pyrimidine nucleoside): Alpha-D-Ribose 1-phosphate + Pyrimidine = Phosphate + Pyrimidine nucleoside
